Peptidoglycan biosynthesis in Thioalkalivibrio sp. (strain K90mix)

Class: Cell wall biogenesis

Member: Probable peptidoglycan glycosyltransferase FtsW, gene ftsW (TK90_2202), UniProt D3SD93, EC 2.4.99.28
  [GlcNAc-(1->4)-Mur2Ac(oyl-L-Ala-gamma-D-Glu-L-Lys-D-Ala-D-Ala)](n)-di-trans,octa-cis-undecaprenyl diphosphate + beta-D-GlcNAc-(1->4)-Mur2Ac(oyl-L-Ala-gamma-D-Glu-L-Lys-D-Ala-D-Ala)-di-trans,octa-cis-undecaprenyl diphosphate = [GlcNAc-(1->4)-Mur2Ac(oyl-L-Ala-gamma-D-Glu-L-Lys-D-Ala-D-Ala)](n+1)-di-trans,octa-cis-undecaprenyl diphosphate + di-trans,octa-cis-undecaprenyl diphosphate + H(+) [RHEA:23708]
  Location: Cell inner membrane; Multi-pass membrane protein
  Evidence for the pathway: by sequence model
